Left side:
- UDP-3-oxo-alpha-D-glucose [UDP-3-keto-α-D-glucose(2−)]: CHEBI:71965; formula C15H20N2O17P2, charge -2; SMILES O=C1[C@@H](O)[C@@H](OP(=O)([O-])OP(=O)([O-])OC[C@H]2O[C@@H](n3ccc(=O)[nH]c3=O)[C@H](O)[C@@H]2O)O[C@H](CO)[C@H]1O
- L-glutamine [L-glutamine zwitterion]: CHEBI:58359; formula C5H10N2O3, charge 0; SMILES NC(=O)CC[C@H]([NH3+])C(=O)[O-]
Right side:
- UDP-alpha-D-kanosamine [UDP-α-D-kanosamine(1−)]: CHEBI:71964; formula C15H24N3O16P2, charge -1; SMILES [NH3+][C@@H]1[C@@H](O)[C@@H](OP(=O)([O-])OP(=O)([O-])OC[C@H]2O[C@@H](n3ccc(=O)[nH]c3=O)[C@H](O)[C@@H]2O)O[C@H](CO)[C@H]1O
- 2-oxoglutaramate: CHEBI:16769; formula C5H6NO4, charge -1; SMILES NC(=O)CCC(=O)C(=O)[O-]
Reaction SMILES (left to right): O=C1C=CN([C@@H]2O[C@H](COP(=O)([O-])OP(=O)([O-])O[C@H]3O[C@H](CO)[C@@H](O)C(=O)[C@H]3O)[C@@H](O)[C@H]2O)C(=O)N1.NC(=O)CC[C@H]([NH3+])C(=O)[O-]>>[NH3+][C@@H]1[C@@H](O)[C@@H](OP(=O)([O-])OP(=O)([O-])OC[C@H]2O[C@@H](N3C=CC(=O)NC3=O)[C@H](O)[C@@H]2O)O[C@H](CO)[C@H]1O.NC(=O)CCC(=O)C(=O)[O-]
Status: approved, chemically balanced.

Enzymes curated in Swiss-Prot (1 proteins, 1 organisms):
- Amycolatopsis mediterranei (strain S699) (Nocardia mediterranei): rifK, 3-amino-5-hydroxybenzoate synthase (O52552; curator inference; PMID:21081954)

Literature: PMID:21081954

These participants make up RHEA:35775: UDP-3-oxo-alpha-D-glucose + L-glutamine = UDP-alpha-D-kanosamine + 2-oxoglutaramate
Cross-references: MetaCyc RXN-9579
